Ortholog: phosphoacetylglucosamine mutase
KEGG ortholog K01836
Symbol: PGM3
EC: 5.4.2.3

Reactions catalysed
- N-Acetyl-D-glucosamine 6-phosphate <=> N-Acetyl-alpha-D-glucosamine 1-phosphate (R08193)

Pathways
- Amino sugar and nucleotide sugar metabolism (map00520)
- Metabolic pathways (map01100)
- Biosynthesis of nucleotide sugars (map01250)

Modules
- UDP-GlcNAc biosynthesis, eukaryotes, Fru-6P => UDP-GlcNAc (M00892)
- UDP-GlcNAc biosynthesis, GlcNAc => UDP-GlcNAc (M01003)

Diseases
- Hyper-IgE syndrome (H01968)

Functional classification
- Enzymes > 5. Isomerases > 5.4  Intramolecular transferases > 5.4.2  Phosphotransferases (phosphomutases) > 5.4.2.3  phosphoacetylglucosamine mutase

Genes in model organisms
- Homo sapiens (human): PGM3
- Mus musculus (house mouse): Pgm3
- Drosophila melanogaster (fruit fly): nst
- Caenorhabditis elegans (nematode): pgm-3
- Saccharomyces cerevisiae (budding yeast): PCM1
- Arabidopsis thaliana (thale cress): DRT101
- Rattus norvegicus (rat): Pgm3
- Danio rerio (zebrafish): pgm3
- Schizosaccharomyces pombe (fission yeast): SPOM_SPAC13C5.05C, SPOM_SPAC1296.01C
- Oryza sativa japonica (Japanese rice): AGM1

Cross-references
- COG: COG1109
- GO: 0004610

References
- Mio T et al. Functional cloning and mutational analysis of the human cDNA for phosphoacetylglucosamine mutase: identification of the amino acid residues essential for the catalysis. Biochim Biophys Acta 1492:369-76 (2000) doi:10.1016/S0167-4781(00)00120-2
